MNXR132167: quorum-quenching N-acyl-homoserine lactonase

Reaction: N-(3-Oxodecanoyl)-L-homoserine = N-(3-oxo-decanoyl)-homoserine lactone + H2O
Mass and charge balanced.
Compounds:
- N-(3-Oxodecanoyl)-L-homoserine (MNXM168392; sabiorkM:29043), C14H25NO5, charge 0, SMILES CCCCCCCC(=O)CC(O)=N[C@@H](CCO)C(=O)O
- N-(3-oxo-decanoyl)-homoserine lactone (MNXM168393; chebi:184905), C14H23NO4, charge 0, SMILES CCCCCCCC(=O)CC(=O)N[C@H]1CCOC1=O
- H2O (WATER; mnx:WATER), H2O, charge 0, SMILES [H]O[H]
EC numbers: 3.1.1.81 (quorum-quenching N-acyl-homoserine lactonase)

The same reaction in each source database:
- SABIO-RK 13605: H2O + N-(3-Oxodecanoyl)-L-homoserine lactone = N-(3-Oxodecanoyl)-L-homoserine
